Pathway: lipopolysaccharide biosynthesis
Organism: Xanthobacter versatilis

Class: Bacterial outer membrane biogenesis

Member: 3-deoxy-manno-octulosonate cytidylyltransferase, gene kdsB (Xaut_2630), UniProt A7IIM9, EC 2.7.7.38
  3-deoxy-alpha-D-manno-oct-2-ulosonate + CTP = CMP-3-deoxy-beta-D-manno-octulosonate + diphosphate [RHEA:23448]
  Location: Cytoplasm
  Function: Activates KDO (a required 8-carbon sugar) for incorporation into bacterial lipopolysaccharide in Gram-negative bacteria.
  Evidence for the pathway: by sequence model
